# PdxR2 regulon

Organism: Bordetella avium 197N
Source: RegPrecise 3
Regulator type: Transcription factor
Size: 2 genes in 1 operons
Method: comparative genomics reconstruction; positions are relative to the first gene's start codon

Regulated operons:
- COG0325-pdxK. Site: TTTGACCTAGGACAAA at -71 (score 5.7). Genes: COG0325 (BAV1600): Predicted pyridoxal phosphate-dependent enzyme, YBL036C type; pdxK (BAV1601): Pyridoxal kinase (EC 2.7.1.35).

Biological process: Pyridoxine/pyridoxal homeostasis
Effector: Pyridoxal-5-phosphate
Regulator family: GntR/MocR
Regulator locus tag: BAV1602
Regulog: PdxR2 - Alcaligenaceae
